Pathway: hydrogen sulfide biosynthesis
Organism: Escherichia coli (strain K12 / MC4100 / BW2952)

Class: Sulfur metabolism

Sub-pathway: sulfite from sulfate
Step 1 of 3: Sulfate adenylyltransferase subunit 2, gene cysD (BWG_2488), UniProt C4ZZQ6, EC 2.7.7.4
  sulfate + ATP + H(+) = adenosine 5'-phosphosulfate + diphosphate [RHEA:18133]
  Function: With CysN forms the ATP sulfurylase (ATPS) that catalyzes the adenylation of sulfate producing adenosine 5'-phosphosulfate (APS) and diphosphate, the first enzymatic step in sulfur assimilation pathway. APS synthesis involves the formation of a high-energy phosphoric-sulfuric acid anhydride bond driven by GTP hydrolysis by CysN coupled to ATP hydrolysis by CysD.
  Evidence for the pathway: by sequence model
Step 1 of 3: Sulfate adenylyltransferase subunit 1, gene cysN (BWG_2487), UniProt C4ZZQ5, EC 2.7.7.4
  sulfate + ATP + H(+) = adenosine 5'-phosphosulfate + diphosphate [RHEA:18133]
  Evidence for the pathway: by sequence model
Step 2 of 3: Adenylyl-sulfate kinase, gene cysC (BWG_2486), UniProt C4ZZQ4, EC 2.7.1.25
  adenosine 5'-phosphosulfate + ATP = 3'-phosphoadenylyl sulfate + ADP + H(+) [RHEA:24152]
  Evidence for the pathway: by sequence model
Step 3 of 3: Phosphoadenosine 5'-phosphosulfate reductase, gene cysH (BWG_2498), UniProt C4ZZR6, EC 1.8.4.8
  [thioredoxin]-disulfide + sulfite + adenosine 3',5'-bisphosphate + 2 H(+) = [thioredoxin]-dithiol + 3'-phosphoadenylyl sulfate [RHEA:11724]
  Location: Cytoplasm
  Function: Catalyzes the formation of sulfite from phosphoadenosine 5'-phosphosulfate (PAPS) using thioredoxin as an electron donor.
  Evidence for the pathway: by sequence model

Sub-pathway: hydrogen sulfide from sulfite (NADPH route)
Step 1 of 1: Sulfite reductase [NADPH] hemoprotein beta-component, gene cysI (BWG_2499), UniProt C4ZZR7, EC 1.8.1.2
  hydrogen sulfide + 3 NADP(+) + 3 H2O = sulfite + 3 NADPH + 4 H(+) [RHEA:13801]
  Cofactors: siroheme, [4Fe-4S] cluster
  Function: Component of the sulfite reductase complex that catalyzes the 6-electron reduction of sulfite to sulfide. This is one of several activities required for the biosynthesis of L-cysteine from sulfate.
  Evidence for the pathway: by sequence model
